Compound: (alpha-D-Mannosyl)4-beta-D-mannosyl-diacetylchitobiosyldiphosphodolichol
KEGG compound C05864

[Properties]
- Formula: C66H114N2O42P2(C5H8)n

[Pathways]
- N-Glycan biosynthesis (map00510)
- Metabolic pathways (map01100)

[Networks]
- N-Glycan biosynthesis (nt06015)

[Classification]
- Lipids > PR  Prenol lipids > PR03 Polyprenols > PR0309 Dolichol diphosphates

[Comment]
- Same as: G00006

[Cross-references]
- PubChem: 8157
- ChEBI: 37633
